Drug: Pexelizumab (USAN/INN)
KEGG drug D10023

[Properties]
Type: Peptide Monoclonal antibody
Sequence: MDMRVPAQLL GLLLLWLRGA RCDIQMTQSP SSLSASVGDR VTITCGASEN IYGALNWYQR KPGKAPKLLI YGATNLADGV PSRFSGSGSG TDFTLTISSL QPEDFATYYC QNVLNTPLTF GQGTKVEIKR TGGGGSGGGG SGGGGSQVQL VQSGAEVKKP GASVKVSCKA SGYIFSNYWI QWVRQAPGQG LEWMGEILPG SGSTEYTENF KDRVTMTRDT STSTVYMELS SLRSEDTAVY YCARYFFGSS PNWYFDVWGQ GTLVTVSS

[Efficacy]
Anti-complement C5 antibody

[Targets]
C5

[Classification]
Target-based classification of drugs > Peptidases and inhibitors > Peptidase inhibitors > alpha2M family > C5

[Comment]
Complement inhibitor used to reduce the impact of complement-mediated injuries sustained during cordiopulmonary bypass

[Cross-references]
CAS: 219685-93-5
PubChem: 135626744
